Pathway figure: Abscisic Acid Synthesis and Response
Paper: Abscisic Acid Synthesis and Response. Ruth Finkelstein. Arabidopsis Book. 2013;11:e0166. PMC3833200, F4

Caption: Core ABA signaling pathway interactions across a broad range of ABA concentrations.Monomeric receptors (PYL4–10) weakly interact with PP2Cs in the absence of ABA and interact strongly at low ABA concentrations when ABA binding alters their conformation. Dimeric receptors (PYR1/PYL1–3) have a lower affinity for ABA, so higher concentrations are needed for them to dissociate and then strongly interact with the PP2Cs. All receptor interactions with PP2Cs result in inactivation of the PP2Cs and derepression of the SnRK2s, which then phosphorylate numerous proteins involved in ABA response. Green arrows indicate activation and red bars indicate repression.
